MNXR97147: 1,5-Diaminopentane transport via diffusion (extracellular to periplasm)

Reaction: cadaverine [side 1] = cadaverine [side 2]
Mass and charge balanced. Transport between compartments.
Compounds:
- cadaverine (MNXM943; chebi:58384), C5H16N2, charge 2, SMILES [NH3+]CCCCC[NH3+]

The same reaction in each source database:
- BiGG DAPtex (1,5-Diaminopentane transport via diffusion (extracellular to periplasm)): 1,5-Diaminopentane [periplasm] = 1,5-Diaminopentane [extracellular]
- BiGG EX_15dap_e (1,5-Diaminopentane exchange): 1,5-Diaminopentane [model boundary] = 1,5-Diaminopentane [extracellular]
- ModelSEED rxn08305 (1,5-Diaminopentane transport via diffusion (extracellular to periplasm); 1,5-Diaminopentane transport via diffusion; DAPtex): Cadaverine [inside] = Cadaverine [outside]
- VMH 15DAPt: 1,5-Diaminopentane [cytosol] => 1,5-Diaminopentane [extracellular]
- VMH 15DAPtex: 1,5-Diaminopentane [extracellular] => 1,5-Diaminopentane [periplasm]
- VMH 15DAPtpp: 1,5-Diaminopentane [cytosol] => 1,5-Diaminopentane [periplasm]
